S-adenosyl-L-methionine biosynthesis in Mycolicibacterium vanbaalenii (strain DSM 7251 / JCM 13017 / BCRC 16820 / KCTC 9966 / NRRL B-24157 / PYR-1) (Mycobacterium vanbaalenii)

Class: Amino-acid biosynthesis

Sub-pathway: S-adenosyl-L-methionine from L-methionine
Step 1 of 1: S-adenosylmethionine synthase, gene metK (Mvan_2670), UniProt A1T8H7, EC 2.5.1.6
  L-methionine + ATP + H2O = S-adenosyl-L-methionine + phosphate + diphosphate [RHEA:21080]
  Cofactors: Mg(2+), K(+)
  Location: Cytoplasm
  Evidence for the pathway: by sequence model
